MNXR117381: reaction in the MetaNetX namespace

Reaction: 22-hydroxy-docosanoyl-CoA (MNXM114738) + NADP(+) (MNXM5) = 22-oxo-docosanoyl-CoA (MNXM147756) + H(+) (MNXM1) + NADPH (MNXM738702)
Mass and charge balanced.
Compounds:
- 22-hydroxy-docosanoyl-CoA (MNXM114738; metacycM:CPD-14826), C43H74N7O18P3S, charge -4, SMILES CC(C)(COP(=O)([O-])OP(=O)([O-])OC[C@H]1O[C@@H](N2C=NC3=C2N=CN=C3N)[C@H](O)[C@@H]1OP(=O)([O-])[O-])[C@@H](O)C(=O)NCCC(=O)NCCSC(=O)CCCCCCCCCCCCCCCCCCCCCO
- NADP(+) (MNXM5; chebi:58349), C21H25N7O17P3, charge -3, SMILES NC(=O)C1=CC=C[N+]([C@@H]2O[C@H](COP(=O)([O-])OP(=O)([O-])OC[C@H]3O[C@@H](N4C=NC5=C4N=CN=C5N)[C@H](OP(=O)([O-])[O-])[C@@H]3O)[C@@H](O)[C@H]2O)=C1
- 22-oxo-docosanoyl-CoA (MNXM147756; metacycM:CPD-17633), C43H72N7O18P3S, charge -4, SMILES CC(C)(COP(=O)([O-])OP(=O)([O-])OC[C@H]1O[C@@H](N2C=NC3=C2N=CN=C3N)[C@H](O)[C@@H]1OP(=O)([O-])[O-])[C@@H](O)C(=O)NCCC(=O)NCCSC(=O)CCCCCCCCCCCCCCCCCCCCC=O
- H(+) (MNXM1; mnx:PROTON), H, charge 1, SMILES [H+]
- NADPH (MNXM738702; chebi:57783), C21H26N7O17P3, charge -4, SMILES NC(=O)C1=CN([C@@H]2O[C@H](COP(=O)([O-])OP(=O)([O-])OC[C@H]3O[C@@H](N4C=NC5=C4N=CN=C5N)[C@H](OP(=O)([O-])[O-])[C@@H]3O)[C@@H](O)[C@H]2O)C=CC1
EC numbers: 1.1.1

The same reaction in each source database:
- MetaCyc RXN-12156: 22-hydroxy-docosanoyl-CoA + NADP+ => 22-oxo-docosanoyl-CoA + NADPH + H+
- ModelSEED rxn44768: NADP + 22-hydroxy-docosanoyl-CoA = NADPH + H+ + 22-oxo-behenoyl-CoA
